Type: protein
Organism: Homo sapiens

Targets:
- [this protein] up-regulates the activity of GNA11 by binding. PMID 35302493
- [this protein] up-regulates the activity of GNA12 by binding. PMID 35302493
- [this protein] up-regulates the activity of GNA13 by binding. PMID 35302493
- [this protein] up-regulates the activity of GNA14 by binding. PMID 35302493
- [this protein] up-regulates the activity of GNA15 by binding. PMID 35302493
- [this protein] up-regulates the activity of GNAI1 by binding. PMID 31160049, PMID 31142646, PMID 35302493
- [this protein] up-regulates the activity of GNAI2 by binding. PMID 35302493
- [this protein] up-regulates the activity of GNAI3 by binding. PMID 31160049
- [this protein] up-regulates the activity of GNAO1 by binding. PMID 37742189, PMID 35302493, PMID 31160049
- [this protein] up-regulates the activity of GNAQ by binding. PMID 35302493
- [this protein] up-regulates the activity of GNAS by binding. PMID 35302493
- [this protein] up-regulates the activity of GNAZ by binding. PMID 35302493, PMID 31160049

Regulator: ADRA2A
Identifier: P08913
Protein name: Alpha-2A adrenergic receptor